Schematic overview of the purinergic signalling pathway involved in P2Y receptor activation leading to N-cadherin expression in Schwannoma cell line
N-cadherin expression is regulated by UTP in schwannoma cells. Tania Martiáñez, et al. Purinergic Signal. 2013 Jun;9(2):259-270. PMC3646127, Fig. 6

Candidate Homo sapiens genes, from OCR of the figure and alias matching: PRKCE, PRKCB, MAPK12, PRKCG, PLCE1, PRKCI, PRKCD, PRKCA, PRKCH, FOSB, PLCB2, PRKD3, MAPK11, FOS, JUN, MAPK3, FOSL1, MAPK10, ROCK2, FOSL2, MAPK1, MAPK14, JUNB, CDH2, PLCG2, MAPK8, ROCK1, JUND, PRKCZ, PLCD3, PLCB4, PRKCQ, MAPK9, PLCB3, PLCB1, RHOD, MAPK13, P2RY4, PLCZ1, PLCD1, PLCD4, PLCG1
